Glycolytic metabolic intermediates and enzymes regulate cellular signaling transduction
Metabolites beyond metabolism: Exploring their atypical roles in protein modification and signaling transduction. Wenjuan Yang, et al. Chin Med J (Engl). 2025 Dec 24;139(3). PMC12875715, F2

Glycolytic metabolic intermediates and enzymes regulate cellular signaling transduction. This figure focuses on the non-metabolic, signal transduction functions of glycolytic products. It highlights glucose-6-phosphate (G6P), which modulates cellular redox balance via the pentose phosphate pathway (generating NADPH) and regulates glycogen synthesis and enzyme activity. Fructose-1,6-bisphosphate (FBP) is shown to exert anti-inflammatory effects through adenosine signaling and protect against hypoxic-ischemic damage. Dihydroxyacetone phosphate (DHAP) is depicted as a regulator of mTORC1 activity independent of AMPK, linking glucose sensing to lipid synthesis. Pyruvate and its derivative ethyl pyruvate are illustrated to modulate NF-κB signaling (inhibiting inflammation) and repress histone gene expression (suppressing cancer cell proliferation), emphasizing how glycolytic intermediates act as signaling molecules to coordinate cellular responses. The glycolysis pathway was created using modified templates from BioRender.com. ADP: Adenosine diphosphate; AMPK: AMP-activated protein kinase; ATP: Adenosine triphosphate; GSH: Glutathione; GSSG: Glutathione disulfide; mTORC: Mechanistic target of rapamycin complex; NAD: Nicotinamide adenine dinucleotide; NADH: Nicotinamide adenine dinucleotide (reduced); NADP+: Nicotinamide adenine dinucleotide phosphate; NADPH: Nicotinamide adenine dinucleotide phosphate (reduced); NF-κB: Nuclear factor kappa- B; ROS: Reactive oxygen species

Possible Homo sapiens genes, matched automatically to the figure's text: G6PD, IL10, IL6
